N(4)-(alpha-D-Man-(1->2)-alpha-D-Man-(1->2)-alpha-D-Man-(1->3)-[alpha-D-Man-(1->3)-[alpha-D-Man-(1->2)-alpha-D-Man-(1->6)]-alpha-D-Man-(1->6)]-beta-D-Man-(1->4)-beta-D-GlcNAc-(1->4)-alpha-D-GlcNAc)-L-asparaginyl-[protein] (N-glucan mannose isomer 8A1,2,3B1,3) (cpd42668) in ModelSEED biochemistry

Formed in:
- H2O + N(4)-(alpha-D-Man-(1->2)-alpha-D-Man-(1->2)-alpha-D-Man-(1->3)-[alpha-D-Man-(1->2)-alpha-D-Man-(1->3)-[alpha-D-Man-(1->2)-alpha-D-Man-(1->6)]-alpha-D-Man-(1->6)]-beta-D-Man-(1->4)-beta-D-GlcNAc-(1->4)-alpha-D-GlcNAc)-L-asparaginyl-[protein] (N-glucan mannose isomer 9A1,2,3B1,2,3) <=> beta-D-Mannose + N(4)-(alpha-D-Man-(1->2)-alpha-D-Man-(1->2)-alpha-D-Man-(1->3)-[alpha-D-Man-(1->3)-[alpha-D-Man-(1->2)-alpha-D-Man-(1->6)]-alpha-D-Man-(1->6)]-beta-D-Man-(1->4)-beta-D-GlcNAc-(1->4)-alpha-D-GlcNAc)-L-asparaginyl-[protein] (N-glucan mannose isomer 8A1,2,3B1,3) (rxn54006)
Consumed in:
- 3 H2O + N(4)-(alpha-D-Man-(1->2)-alpha-D-Man-(1->2)-alpha-D-Man-(1->3)-[alpha-D-Man-(1->3)-[alpha-D-Man-(1->2)-alpha-D-Man-(1->6)]-alpha-D-Man-(1->6)]-beta-D-Man-(1->4)-beta-D-GlcNAc-(1->4)-alpha-D-GlcNAc)-L-asparaginyl-[protein] (N-glucan mannose isomer 8A1,2,3B1,3) <=> 3 beta-D-Mannose + N(4)-(alpha-D-Man-(1->3)-[alpha-D-Man-(1->3)-[alpha-D-Man-(1->6)]-alpha-D-Man-(1->6)]-beta-D-Man-(1->4)-beta-D-GlcNAc-(1->4)-beta-D-GlcNAc)-L-asparaginyl-[protein] (N-glucan mannose isomer 5A1,2) (rxn54012)
- H2O + N(4)-(alpha-D-Man-(1->2)-alpha-D-Man-(1->2)-alpha-D-Man-(1->3)-[alpha-D-Man-(1->3)-[alpha-D-Man-(1->2)-alpha-D-Man-(1->6)]-alpha-D-Man-(1->6)]-beta-D-Man-(1->4)-beta-D-GlcNAc-(1->4)-alpha-D-GlcNAc)-L-asparaginyl-[protein] (N-glucan mannose isomer 8A1,2,3B1,3) <=> beta-D-Mannose + N(4)-(alpha-D-Man-(1->2)-alpha-D-Man-(1->3)-[alpha-D-Man-(1->3)-[alpha-D-Man-(1->6)]-alpha-D-Man-(1->2)-alpha-D-Man-(1->6)]-beta-D-Man-(1->4)-beta-D-GlcNAc-(1->4)-beta-D-GlcNAc)-L-asparaginyl-[protein] (N-glucan mannose isomer 7A1,2,3B1) (rxn54013)
- H2O + N(4)-(alpha-D-Man-(1->2)-alpha-D-Man-(1->2)-alpha-D-Man-(1->3)-[alpha-D-Man-(1->3)-[alpha-D-Man-(1->2)-alpha-D-Man-(1->6)]-alpha-D-Man-(1->6)]-beta-D-Man-(1->4)-beta-D-GlcNAc-(1->4)-alpha-D-GlcNAc)-L-asparaginyl-[protein] (N-glucan mannose isomer 8A1,2,3B1,3) <=> beta-D-Mannose + N(4)-(alpha-D-Man-(1->2)-alpha-D-Man-(1->2)-alpha-D-Man-(1->3)-[alpha-D-Man-(1->3)-[alpha-D-Man-(1->6)]-alpha-D-Man-(1->6)]-beta-D-Man-(1->4)-beta-D-GlcNAc-(1->4)-beta-D-GlcNAc)-L-asparaginyl-[protein] (N-glucan mannose isomer 7A1,2,3B3) (rxn54016)